octanoyl-CoA:2-O-[alpha-D-glucopyranosyl-(1->6)-alpha-D-glucopyranosyl]-D-glycerate octanoyltransferase
KEGG reaction R12159

## Equation
Octanoyl-CoA + 2-O-[alpha-D-Glucopyranosyl-(1->6)-alpha-D-glucopyranosyl]-D-glycerate <=> CoA + 2-O-[6-O-Octanoyl-alpha-D-glucopyranosyl-(1->6)-alpha-D-glucopyranosyl]-D-glycerate

## Compounds
- CoA (C00010, C21H36N7O16P3S)
- Octanoyl-CoA (C01944, C29H50N7O17P3S)
- 2-O-[alpha-D-Glucopyranosyl-(1->6)-alpha-D-glucopyranosyl]-D-glycerate (C21968, C15H26O14)
- 2-O-[6-O-Octanoyl-alpha-D-glucopyranosyl-(1->6)-alpha-D-glucopyranosyl]-D-glycerate (C21969, C23H40O15)

## Substrate-product pairs
- CoA / Octanoyl-CoA (RC00004)
- 2-O-[alpha-D-Glucopyranosyl-(1->6)-alpha-D-glucopyranosyl]-D-glycerate / 2-O-[6-O-Octanoyl-alpha-D-glucopyranosyl-(1->6)-alpha-D-glucopyranosyl]-D-glycerate (RC00041)

## Enzymes
- diglucosylglycerate octanoyltransferase (EC 2.3.1.273)

## Orthologs
- diglucosylglycerate octanoyltransferase (octT, K22797)
